A human disease entry

[Drugs]
  Clonazepam
  Alprazolam
  Fluoxetine hydrochloride
  Paroxetine hydrochloride hemihydrate
  Paroxetine hydrochloride
  Paroxetine mesylate
  Sertraline hydrochloride
  Venlafaxine hydrochloride

Name of this disease: Panic disorder
KEGG disease H01664
Category: Mental and behavioural disorder

Panic disorder (PD) is a common type of anxiety disorder, characterized by unexpected and repeated panic attacks or fear of future panic attacks. It has a rapid onset and includes symptoms such as palpitations, chest pain, sweating and shaking. Some physical illnesses (e.g. asthma) commonly occur with panic disorder, and certain lifestyle factors (e.g. smoking) increase the risk for the disorder, but causal pathways are still unclear. In recent years, an association was found between panic symptoms and increased activity in the right frontal region of the brain. Genetic susceptibility factors also exist, but their exact nature and pathophysiological mechanisms remain unknown. Cognitive behavioural therapy (CBT) and several medications, including selective serotonin reuptake inhibitors (SSRIs), serotonin-norepinephrine reuptake inhibitors (SNRIs), tricyclic antidepressants (TCAs) and benzodiazepines are effective for PD. Among these, SSRIs and SNRIs are considered to be first-line treatment agents because of their efficacy and favorable side effect profile.

[Classification]
  Human diseases in ICD-11 classification > 06 Mental, behavioural or neurodevelopmental disorders > Anxiety or fear-related disorders > 6B01  Panic disorder

[Cross-references]
  ICD-11: 6B01
  MeSH: D016584
  OMIM: 167870

[References]
  Roy-Byrne PP et al. Panic disorder. Lancet 368:1023-32 (2006) doi:10.1016/S0140-6736(06)69418-X
  Li H et al. Repetitive transcranial magnetic stimulation (rTMS) for panic disorder in adults. Cochrane Database Syst Rev CD009083 (2014) doi:10.1002/14651858.CD009083.pub2
  Giampaolo P et al. Is There Room for Second-Generation Antipsychotics in the Pharmacotherapy of Panic Disorder? A Systematic Review Based on PRISMA Guidelines. Int J Mol Sci 17:551 (2016) PMID:27089322 [drug]
